MNXR178449: RXN0-5345.c

Reaction: CPLX0-7669 + L-arginine = CPLX0-7671
Not balanced or not checked.
Compounds:
- CPLX0-7669 (MNXM507135; seedM:cpd29126)
- L-arginine (MNXM739527; chebi:32682), C6H15N4O2, charge 1, SMILES NC(=[NH2+])NCCC[C@H]([NH3+])C(=O)[O-]
- CPLX0-7671 (MNXM507137; seedM:cpd29128)

The same reaction in each source database:
- ModelSEED rxn28706 (RXN0-5345.c): L-Arginine + CPLX0-7669 = CPLX0-7671
